allysine
Mus musculus, Comparative Toxicogenomics Database, MeSH C000061

Effects on cell and tissue processes:
- [diosbulbin B results in increased response to chemical] which results in decreased abundance of allysine, in Liver (PMID 32148032)
